EC 4.2.1.20: tryptophan synthase (BRENDA) (part 1 of 7)
Reaction: 1-C-(indol-3-yl)glycerol 3-phosphate = indole + D-glyceraldehyde 3-phosphate
Class: Lyases > Carbon-oxygen lyases > Hydro-lyases
Synonyms: alpha2beta2 tryptophan synthase, alphaTS, AtTSB1, beta subunit of tryptophan synthase, indoleglycerol phosphate aldolase, It-TSA, L-serine hydro-lyase (adding indoleglycerol-phosphate), L-tryptophan synthetase, Rv1612, synthase, tryptophan, TrB, Trp synthase, Trp synthase beta, TrpA, trpB, TrpB1, TrpB2, TRPS, tryptophan desmolase, tryptophan synthase, tryptophan synthase alpha subunit, tryptophan synthase alpha-subunit, tryptophan synthase alpha2beta2 complex, tryptophan synthase beta, tryptophan synthase beta 1, tryptophan synthase beta subunit, tryptophan synthetase, TS, TSA, TSase, TSB, TSB1, TSbeta
KEGG pathways: Benzoxazinoid biosynthesis; Biosynthesis of secondary metabolites; Glycine, serine and threonine metabolism; Phenylalanine, tyrosine and tryptophan biosynthesis
BRENDA pathways: benzoxazinoid glucosides biosynthesis; tryptophan metabolism
MetaCyc pathways: DIBOA-glucoside biosynthesis; L-tryptophan biosynthesis

Protein in Salmonella enterica subsp. enterica serovar Typhimurium: studied in [Crawford 1987, Miles 1987, Miles 1995, Hyde 1988, Ahmed 1987, Peracchi 1995, Yang 1992, Nibeilliu 2004, Sachpatzidis 1999, Weyand 1999, Bahar 1999, Woehl 1999a, Woehl 1999b, Fan 1999, Fan 2000a, Weber-Ban 2001, Ferrari 2001, Hur 2002, Ferrari 2003, Marabotti 2000, Rondard 2000, Miles 2001, Ro 1999a, Ro 1999b, Fan 2000b]; studied in [Weyand 2000, Mozzarelli 2000, Marabotti 2001, Weyand 2002, Schiaretti 2004, Kulik 2002, Phillips 2005, Kulik 2005, Phillips 2008a, Raboni 2007, Ngo 2007a, Ngo 2007b, Spyrakis 2006, Yang 2007, Phillips 2008b, Phillips 2010, Dierkers 2009, Mozzarelli 1989, Fatmi 2010, Mueller 2013, Phillips 2012, Niks 2013, Miles 2013, Francis 2017]; gene trpA encodes the alpha-subunit, gene trpB encodes the beta-subunit [Raboni 2003]; recombinant [Pioselli 2005]; trpA (P00929) (alpha subunit) [Axe 2013]; trpA (P00929) [Evran 2012, Hilario 2016, Caulkins 2016]; trpA (P00929) (subunit TrpA) [Loutchko 2016]; trpA (P00929) (alpha-subunit) [Huang 2016]
Reaction and mechanism in Salmonella enterica subsp. enterica serovar Typhimurium: L-serine + 1-C-(indol-3-yl)glycerol 3-phosphate = L-tryptophan + D-glyceraldehyde 3-phosphate + H2O (mechanism) [Miles 1995]; L-serine + 1-C-(indol-3-yl)glycerol 3-phosphate = L-tryptophan + D-glyceraldehyde 3-phosphate + H2O (also catalyses the conversion of serine and indole into tryptophan and water, and of indoleglycerol phosphate into indole and glyceraldehyde phosphate (the latter reaction was listed formerly as EC 4.2.1.8)) [Nibeilliu 2004, Weyand 1999, Fan 1999, Fan 2000a, Ferrari 2001, Marabotti 2001, Weyand 2002]; L-serine + 1-C-(indol-3-yl)glycerol 3-phosphate = L-tryptophan + D-glyceraldehyde 3-phosphate + H2O (also catalyses the conversion of serine and indole into tryptophan and water, and of indoleglycerol phosphate into indole and glyceraldehyde phosphate (the latter reaction was listed formerly as EC 4.2.1.8), detailed alpha-subunit catalytic mechanism) [Sachpatzidis 1999]; L-serine + 1-C-(indol-3-yl)glycerol 3-phosphate = L-tryptophan + D-glyceraldehyde 3-phosphate + H2O (also catalyses the conversion of serine and indole into tryptophan and water, and of indoleglycerol phosphate into indole and glyceraldehyde phosphate (the latter reaction was listed formerly as EC 4.2.1.8), mechanism, ligand binding, unique ligand-mediated long-range cooperativity for substrate channeling, allosteric control, coordination of metabolic cycles) [Bahar 1999]; L-serine + 1-C-(indol-3-yl)glycerol 3-phosphate = L-tryptophan + D-glyceraldehyde 3-phosphate + H2O (also catalyses the conversion of serine and indole into tryptophan and water, and of indoleglycerol phosphate into indole and glyceraldehyde phosphate (the latter reaction was listed formerly as EC 4.2.1.8), reaction mechanism, pyridoxal 5'-phosphate in beta-reaction, formation of an alpha-aminoacrylate Schiff base intermediate) [Woehl 1999a]; L-serine + 1-C-(indol-3-yl)glycerol 3-phosphate = L-tryptophan + D-glyceraldehyde 3-phosphate + H2O (also catalyses the conversion of serine and indole into tryptophan and water, and of indoleglycerol phosphate into indole and glyceraldehyde phosphate (the latter reaction was listed formerly as EC 4.2.1.8), mechanism, intermediate formation, reaction equilibrium, conformational states of the catalytic cycle) [Woehl 1999b]; L-serine + 1-C-(indol-3-yl)glycerol 3-phosphate = L-tryptophan + D-glyceraldehyde 3-phosphate + H2O (also catalyses the conversion of serine and indole into tryptophan and water, and of indoleglycerol phosphate into indole and glyceraldehyde phosphate (the latter reaction was listed formerly as EC 4.2.1.8), catalytic mechanism) [Weber-Ban 2001]
Reaction and mechanism in Salmonella enterica subsp. enterica serovar Typhimurium: L-serine + 1-C-(indol-3-yl)glycerol 3-phosphate = L-tryptophan + D-glyceraldehyde 3-phosphate + H2O (also catalyses the conversion of serine and indole into tryptophan and water, and of indoleglycerol phosphate into indole and glyceraldehyde phosphate (the latter reaction was listed formerly as EC 4.2.1.8), catalytic mechanism of beta-reaction) [Hur 2002]; L-serine + 1-C-(indol-3-yl)glycerol 3-phosphate = L-tryptophan + D-glyceraldehyde 3-phosphate + H2O (also catalyses the conversion of serine and indole into tryptophan and water, and of indoleglycerol phosphate into indole and glyceraldehyde phosphate (the latter reaction was listed formerly as EC 4.2.1.8), salt bridge betaAsp305-betaArg141 plays a crucial role in both the formation of the closed conformation of the beta-site and the transmission of allosteric signals between the alpha- and beta-sites that switch the alpha-site on and off, mechanism) [Ferrari 2003]; L-serine + 1-C-(indol-3-yl)glycerol 3-phosphate = L-tryptophan + D-glyceraldehyde 3-phosphate + H2O (also catalyses the conversion of serine and indole into tryptophan and water, and of indoleglycerol phosphate into indole and glyceraldehyde phosphate (the latter reaction was listed formerly as EC 4.2.1.8), mechanisms of alpha-and beta-reaction, active site structures) [Marabotti 2000]; L-serine + 1-C-(indol-3-yl)glycerol 3-phosphate = L-tryptophan + D-glyceraldehyde 3-phosphate + H2O (also catalyses the conversion of serine and indole into tryptophan and water, and of indoleglycerol phosphate into indole and glyceraldehyde phosphate (the latter reaction was listed formerly as EC 4.2.1.8), interaction of residues G181 and S178 are essential for the quilibrium between active closed and inactive open conformation of the alpha-active site) [Raboni 2003]; L-serine + 1-C-(indol-3-yl)glycerol 3-phosphate = L-tryptophan + D-glyceraldehyde 3-phosphate + H2O (also catalyses the conversion of serine and indole into tryptophan and water, and of indoleglycerol phosphate into indole and glyceraldehyde phosphate (the latter reaction was listed formerly as EC 4.2.1.8), allostery and substrate channeling) [Rondard 2000]; L-serine + 1-C-(indol-3-yl)glycerol 3-phosphate = L-tryptophan + D-glyceraldehyde 3-phosphate + H2O (also catalyses the conversion of serine and indole into tryptophan and water, and of indoleglycerol phosphate into indole and glyceraldehyde phosphate (the latter reaction was listed formerly as EC 4.2.1.8), mechanism) [Miles 2001, Weyand 2000]
Reaction and mechanism in Salmonella enterica subsp. enterica serovar Typhimurium: L-serine + 1-C-(indol-3-yl)glycerol 3-phosphate = L-tryptophan + D-glyceraldehyde 3-phosphate + H2O (also catalyses the conversion of serine and indole into tryptophan and water, and of indoleglycerol phosphate into indole and glyceraldehyde phosphate (the latter reaction was listed formerly as EC 4.2.1.8), catalytic mechanism, allosteric ligand binding) [Ro 1999a]; L-serine + 1-C-(indol-3-yl)glycerol 3-phosphate = L-tryptophan + D-glyceraldehyde 3-phosphate + H2O (also catalyses the conversion of serine and indole into tryptophan and water, and of indoleglycerol phosphate into indole and glyceraldehyde phosphate (the latter reaction was listed formerly as EC 4.2.1.8), reaction mechanism and intermediates) [Ro 1999b]; L-serine + 1-C-(indol-3-yl)glycerol 3-phosphate = L-tryptophan + D-glyceraldehyde 3-phosphate + H2O (also catalyses the conversion of serine and indole into tryptophan and water, and of indoleglycerol phosphate into indole and glyceraldehyde phosphate (the latter reaction was listed formerly as EC 4.2.1.8), reaction mechanism, formation of intermediates in the alpha-reaction) [Fan 2000b]; L-serine + 1-C-(indol-3-yl)glycerol 3-phosphate = L-tryptophan + D-glyceraldehyde 3-phosphate + H2O (also catalyses the conversion of serine and indole into tryptophan and water, and of indoleglycerol phosphate into indole and glyceraldehyde phosphate (the latter reaction was listed formerly as EC 4.2.1.8), reaction mechanism, formation of quinoid reaction intermediates in the beta-active site upon reaction with the substrates) [Mozzarelli 2000]; L-serine + 1-C-(indol-3-yl)glycerol 3-phosphate = L-tryptophan + D-glyceraldehyde 3-phosphate + H2O (also catalyses the conversion of serine and indole into tryptophan and water, and of indoleglycerol phosphate into indole and glyceraldehyde phosphate (the latter reaction was listed formerly as EC 4.2.1.8), detailed mechanism of the beta-reaction, beta-active site structure) [Schiaretti 2004]; L-serine + 1-C-(indol-3-yl)glycerol 3-phosphate = L-tryptophan + D-glyceraldehyde 3-phosphate + H2O (also catalyses the conversion of serine and indole into tryptophan and water, and of indoleglycerol phosphate into indole and glyceraldehyde phosphate (the latter reaction was listed formerly as EC 4.2.1.8), reaction mechanism of alpha- and beta-reaction step, T183 and D60 are involved) [Kulik 2002]; L-serine + 1-C-(indol-3-yl)glycerol 3-phosphate = L-tryptophan + D-glyceraldehyde 3-phosphate + H2O (pressure perturbation is used to quantify the effects of monovalent cations, ligands, and mutations on the conformational equilibrium of Trp synthase. P-jump kinetics in the presence of Na+, NH4+, and Na+ together with benzimidazole are also examined. The plots of lnk versus P are nonlinear and require a compressibility (beta0) term to obtain a good fit. Compressibility (beta0) is positive for the Na+ enzyme but negative for NH4+ and Na+ with benzimidazole. These results suggest that there is a large contribution of solvation to the kinetics of the conformational change of Trp synthase) [Phillips 2010]
Natural substrates and products in Salmonella enterica subsp. enterica serovar Typhimurium: 1-(indol-3-yl)glycerol 3-phosphate -> D-glyceraldehyde 3-phosphate + indole (alpha-subunit of the bienzyme complex, alpha-reaction) [Sachpatzidis 1999, Miles 2001]; L-serine + indole -> L-tryptophan + H2O (beta-subunit of the bienzyme complex, beta-reaction) [Sachpatzidis 1999, Miles 2001]; 1-(indol-3-yl)glycerol 3-phosphate + L-serine -> L-tryptophan + D-glyceraldehyde 3-phosphate (alpha-subunit of the bienzyme complex, alpha-reaction) [Bahar 1999]; L-serine + indole -> tryptophan + H2O (beta-subunit of the bienzyme complex, beta-reaction) [Bahar 1999]; last 2 steps of the tryptophan biosynthesis [Bahar 1999]; (1S,2R)-1-C-(indol-3-yl)glycerol 3-phosphate + L-serine -> L-tryptophan + D-glyceraldehyde 3-phosphate + H2O [Phillips 2008b]; L-serine + 1-C-(indol-3-yl)glycerol 3-phosphate -> L-tryptophan + D-glyceraldehyde 3-phosphate + H2O [Mueller 2013, Phillips 2012, Niks 2013, Axe 2013]; L-serine + 1-C-(indol-3-yl)glycerol 3-phosphate -> L-tryptophan + D-glyceraldehyde 3-phosphate + H2O (overall reaction) [Miles 2013]; L-serine + 1-C-(indol-3-yl)glycerol 3-phosphate <=> L-tryptophan + D-glyceraldehyde 3-phosphate + H2O [Evran 2012]
Substrates and products in Salmonella enterica subsp. enterica serovar Typhimurium: 1-(indol-3-yl)glycerol 3-phosphate + L-serine -> L-tryptophan + D-glyceraldehyde 3-phosphate + H2O (catalyzed by alpha2beta2 holoenzyme) [Miles 1987]; 2-amino-3-butenoic acid -> 2-oxobutyric acid + NH3 (vinylglycine) [Miles 1987]; 2-mercaptoethanol + L-serine + pyridoxal phosphate -> S-pyruvylmercaptoethanol + pyridoxamine phosphate + H2O [Miles 1987]; indole + L-serine -> L-tryptophan + H2O (catalyzed by beta2 subunit) [Miles 1987]; indole + L-serine -> L-tryptophan + H2O (OH of Ser can be replaced by SCH3, OCH3 and Cl, but not by indole, indole can be replaced by CH3SH, CH2OHCH2SH, thiobenzyl alcohol, 1-propanethiol, 1-butanethiol, selenols, 6-azidoindole) [Miles 1987]; indole-3-glycerol phosphate -> indole + D-glyceraldehyde 3-phosphate (catalyzed by alpha-subunit) [Miles 1987]; L-serine -> pyruvate + NH3 (catalyzed by beta2-subunit) [Miles 1987]; L-serine -> pyruvate + NH3 (OH of Ser can be replaced by SCH3, OCH3 and Cl, but not by indole) [Miles 1987]; 1-(indol-3-yl)glycerol 3-phosphate + L-serine -> L-tryptophan + D-glyceraldehyde 3-phosphate + H2O [Miles 1995, Hyde 1988, Ahmed 1987]; indole + D-glyceraldehyde 3-phosphate -> indole-3-glycerol phosphate (r; product: r) [Miles 1995]; indole + L-serine -> L-tryptophan + H2O [Miles 1995, Hyde 1988, Ahmed 1987, Peracchi 1995, Yang 1992]; indole-3-glycerol phosphate -> indole + D-glyceraldehyde 3-phosphate (r; product: r) [Miles 1995]; indole-3-glycerol phosphate -> indole + D-glyceraldehyde 3-phosphate (mechanism; product: r) [Miles 1995]; indole-3-glycerol phosphate -> indole + D-glyceraldehyde 3-phosphate [Hyde 1988, Ahmed 1987]; L-serine -> pyruvate + NH3 [Ahmed 1987, Fan 1999]; 1-(indol-3-yl)glycerol 3-phosphate + L-serine -> L-tryptophan + D-glyceraldehyde 3-phosphate [Nibeilliu 2004, Ro 1999a, Ro 1999b]; the enzyme catalyzes the hydrogen-deuterium exchange of the pro-2R and pro-2S protons of [2-13C]glycine at pH 7.8, as well as the hydrogen-deuterium exchange of the alpha-proton of a range of L- and D-amino acids at pH 7.8, with the exception of tryptophan and norleucine, the stereospecificities of the first-order alpha-proton exchange rates are independent of the size and electronegativity of the mino acid R-group, similar second-order proteon exchnage rates with L-tryptophan and L-serine showing especially high stereospecificity [Nibeilliu 2004]; 1-(indol-3-yl)glycerol 3-phosphate -> D-glyceraldehyde 3-phosphate + indole (alpha-subunit of the bienzyme complex, alpha-reaction) [Weyand 1999, Bahar 1999, Woehl 1999a, Woehl 1999b, Fan 1999, Fan 2000a, Weber-Ban 2001, Ferrari 2001, Hur 2002, Ferrari 2003, Marabotti 2000, Raboni 2003, Rondard 2000, Fan 2000b, Mozzarelli 2000, Marabotti 2001, Weyand 2002, Schiaretti 2004]
Substrates and products in Salmonella enterica subsp. enterica serovar Typhimurium: L-serine + indole -> L-tryptophan + H2O (beta-subunit of the bienzyme complex, beta-reaction) [Weyand 1999, Bahar 1999, Woehl 1999a, Woehl 1999b, Fan 1999, Fan 2000a, Weber-Ban 2001, Ferrari 2001, Ferrari 2003, Marabotti 2000, Raboni 2003, Rondard 2000, Fan 2000b, Marabotti 2001, Weyand 2002]; the intermediate product indole is transferred from the alpha- to the beta-site through a 25 A long hydrophobic tunnel [Weyand 1999, Bahar 1999, Fan 2000a]; beta-chloro-L-alanine -> pyruvate + NH3 + HCl (in absence of indole) [Fan 1999]; beta-chloro-L-alanine + indole -> L-tryptophan + HCl [Fan 1999]; reaction intermediates formed in the different reactions, conformational transition states regulate the activity and specificity of the enzyme complex [Fan 1999]; allostery and substrate channeling, synergism between binding interactions at the monovalent cation binding site, the formation of salt bridges to support allosteric communication between sites, ligand binding to the alpha-site, and the catalytic activities of the alpha- and beta-sites [Weber-Ban 2001]; L-serine + indoline -> dihydroiso-L-tryptophan (wild-type and mutant D305A enzymes) [Ferrari 2001]; aniline, phenylhydrazine and methoxylamine react with the wild-type enzyme to form quinoid reaction intermediates, which then decay, enzyme shows conformational changes between the active closed and the inactive open form during substrate recognition and binding, Asp305 of the beta-subunit plays an important role [Ferrari 2001]; L-serine + indole -> L-tryptophan + H2O (beta-subunit of the bienzyme complex, beta-reaction, involves multiple covalent transformations facilitated by proton transfer between the cofactor, the reacting substrates, and acid-base catalytic groups of the enzyme) [Hur 2002]; L-serine + indoline -> dihydroiso-L-tryptophan + H2O (product: i.e. DIT) [Ferrari 2003]; allosteric interactions that regulate substrate channeling and catalysis in the bienzyme complex are triggered by covalent ractions at the beta-site and binding of substrate/product to te alpha-site, transmission of the allosteric signals between the alpha- and beta-catalytic sites is modulated by an ensemble of weak bonding interactions consisting of salt bridges, hydrogen bonds, and van der Waals contacts that switch the subunits between open and closed conformations [Ferrari 2003]; functional properties of one subunit are allosterically regulated by ligands of the other subunit, computer-assisted molecular modeling, alpha-subunit ligands do not bind to beta-subunit [Marabotti 2000]
Substrates and products in Salmonella enterica subsp. enterica serovar Typhimurium: the alpha-beta subunit interaction plays a critical role both in the reciprocal activation of the individual subunits and in the allosteric regulation [Raboni 2003]; allostery and substrate channeling [Rondard 2000]; the enzyme possesses an intramolecular hydrophobic tunnel through which the metabolic intermediate indole is channeled from the alpha-subunit active site to the beta-subunit active site, mechanism and structural requirements, signaling by ligand-induced conformational changes [Miles 2001]; serine + indole -> tryptophan + H2O [Ro 1999a]; 1-(indol-3-yl)glycerol 3-phosphate -> D-glyceraldehyde 3-phosphate + indole (alpha-subunit of the bifunctional enzyme complex, alpha-reaction) [Weyand 2000, Kulik 2002]; L-serine + indole -> L-tryptophan + H2O (beta-subunit of the bifunctional enzyme complex, beta-reaction) [Weyand 2000, Kulik 2002]; substrate channeling, Thr170 occludes the tunnel connecting the alpha- and beta-active sites, accumulation of the intermediate indole during a single enzyme turnover [Weyand 2000]; L-serine + indole -> L-tryptophan + H2O (beta-subunit of the bienzyme complex, beta-reaction, detailed determinaion of quinoid reaction intermediates in the beta-active site upon reaction with the substrates) [Mozzarelli 2000]; allosteric communication, Ser178 is a critical residue in ligand-triggered signals between alpha and beta active sites [Marabotti 2001]; role of allosteric effectors indole-3-acetylglycine and indole-3-acetyl-L-aspartic acid in intersubunit communication, they bind to the alpha-subunit, inhibit it and cause conformational changes that influence the beta-subunit [Weyand 2002]; L-serine + indole -> L-tryptophan + H2O (beta-subunit of the bienzyme complex, beta-reaction, first step of the reaction is a beta-elimination taht involves a very fast interconversion of the internal aldimine in a highly fluorescent L-serine external aldimine that decays to the alpha-aminoacrylate Schiff base via the alpha-carbon proton removal and beta-hydroxyl group release) [Schiaretti 2004]; L-serine + indoline -> dihydro-iso-L-tryptophan + H2O (product: i.e. DIT) [Kulik 2002]; allostery and substrate channeling, wild-type and mutant T183V [Kulik 2002]; L-serine + indole -> tryptophan + H2O [Pioselli 2005]; in the case of silica gel-encapsulated enzyme, the altered equilibrium distribution of tertiary conformations can not be totally ascribed to caging and viscosity effects, but might have a strong contribution from protein matrix intercation [Pioselli 2005]
Substrates and products in Salmonella enterica subsp. enterica serovar Typhimurium: indole-3-glycerol phosphate -> indole + D-glyceraldehyde 3-phosphate (reaction is catalyzed by alpha-subunit. Structural basis of the catalytic mechanism and regulation of the alpha-subunit) [Kulik 2005]; L-serine + indole -> L-tryptophan + H2O [Phillips 2008a, Raboni 2007, Ngo 2007a, Ngo 2007b, Spyrakis 2006, Yang 2007, Francis 2017]; indoline + L-serine -> dihydroisotryptophan + H2O (monovalent cation-bound alpha-aminoacrylate Schiff base species E(A-A) reacts rapidly with indoline to give the indoline quinonoid species, E(Q)indoline, which slowly converts to dihydroiso-L-tryptophan) [Dierkers 2009]; L-histidine + L-serine -> ? (reaction of L-His with internal aldimine species gives an equilibrating mixture of external aldimine and quinonoid species, E(Aex)his and E(Q)his) [Dierkers 2009]; 1-(indol-3-yl)glycerol 3-phosphate + L-serine <=> L-tryptophan + D-glyceraldehyde 3-phosphate + H2O (alpha reaction) [Mozzarelli 1989]; L-serine + indole => L-tryptophan + H2O (beta reaction) [Mozzarelli 1989]; L-serine + N-(4'-trifluoromethoxybenzenesulfonyl)-2-aminoethyl phosphate -> ? [Niks 2013]; L-serine + N-(4'-trifluoromethoxybenzoyl)-2-aminoethyl phosphate -> ? [Niks 2013]; (3S)-2,3-dihydro-5-fluoro-L-tryptophan -> ? (isomerization) [Miles 2013]; 5-fluoro-L-tryptophan -> ? (isomerization) [Miles 2013]; indole-3-glycerol phosphate <=> indole + D-glyceraldehyde 3-phosphate (reaction catalyzed by the alpha subunit) [Miles 2013]; L-Ser + indole => L-tryptophan + H2O (reaction catalyzed by the beta subunit) [Miles 2013]; L-threonine + 2-methylindole -> 2-methyl-(2S,3S)-beta-methyltryptophan + H2O [Francis 2017]; L-threonine + 4-fluoroindole -> 4-fluoro-(2S,3S)-beta-methyltryptophan + H2O [Francis 2017]; L-threonine + 4-methylindole -> 4-methyl-(2S,3S)-beta-methyltryptophan + H2O [Francis 2017]; L-threonine + 6-methylindole -> 6-methyl-(2S,3S)-beta-methyltryptophan + H2O [Francis 2017]; L-threonine + 7-chloroindole -> 7-chloro-(2S,3S)-beta-methyltryptophan + H2O [Francis 2017]; L-threonine + 7-fluoroindole -> 7-fluoro-(2S,3S)-beta-methyltryptophan + H2O [Francis 2017]; L-threonine + 7-methoxyindole -> 7-methoxy-(2S,3S)-beta-methyltryptophan + H2O [Francis 2017]; L-threonine + 7-methylindole -> 7-methyl-(2S,3S)-beta-methyltryptophan + H2O [Francis 2017]; L-threonine + indole -> (2S,3S)-beta-methyltryptophan + H2O [Francis 2017]
Cofactors in Salmonella enterica subsp. enterica serovar Typhimurium: pyridoxal 5'-phosphate (2 mol bound per mol of beta2 subunit) [Miles 1987]; pyridoxal 5'-phosphate (forms a Schiff base with the epsilon amino-group of Lys87) [Miles 1995]; pyridoxal 5'-phosphate (dependent on) [Woehl 1999a, Woehl 1999b, Ferrari 2003, Marabotti 2000, Raboni 2003, Miles 2001, Ro 1999a]; pyridoxal 5'-phosphate [Fan 1999, Fan 2000a, Ferrari 2001, Rondard 2000, Mozzarelli 2000, Marabotti 2001, Phillips 2008a, Raboni 2007, Ngo 2007a, Ngo 2007b, Spyrakis 2006]; pyridoxal 5'-phosphate (forms an alpha-aminoacrylate Schiffbase intermediate with L-serine) [Hur 2002]; pyridoxal 5'-phosphate (dependent on, His86 is necessary for binding and stabilization in a correct orientation in the active site of the beta-subunit) [Ro 1999b]; pyridoxal 5'-phosphate (dependent on, bound via Schiff base to beta-subunit residue Lys87) [Schiaretti 2004]; pyridoxal 5'-phosphate (dependent on, bound to the enzyme) [Kulik 2002]; pyridoxal 5'-phosphate (the coenzyme for reactions catalyzed at the active site of the beta-subunit) [Mozzarelli 1989]; pyridoxal 5'-phosphate (residue Lys87 of the beta-subunit activates C4' of pyridoxal 5'-phosphate for substrate nucleophilic attack) [Caulkins 2016]; pyridoxal 5'-phosphate (in all intermediates, the unprotonated phosphoryl group with a formal -2 charge serves as the main anchor for the cofactor, maintaining important protein-substrate interactions and allowing for chemical transformations mediated by the functional groups of the PLP and substrates. The unprotonated pyridine nitrogen can form an H-bond with Ser377, which stabilizes the PLP ring structure) [Huang 2016]

References:
[Crawford 1987] Crawford, I.P.; Niermann, T.; Kirschner, K. Prediction of secondary structure by evolutionary comparison: application to the alpha-subunit of tryptophan synthase (1987), Proteins Struct. Funct. Genet., 2, 118-129.
[Miles 1987] Miles, E.W.; Bauerle, R.; Ahmed S.A. Tryptophan synthase from Escherichia coli and Salmonella thyphimurium (1987), Methods Enzymol., 142, 398-414.
[Miles 1995] Miles, E.W. Tryptophan synthase, structure, function, and protein engineering (1995), Subcell. Biochem., 24, 207-254.
[Hyde 1988] Hyde, C.C.; Ahmed, S.A.; Padlan, E.A.; Miles, E.W.; Davies, D.R. Three-dimensional structure of the tryptophan synthase alpha2beta2 multienzyme complex from Salmonella typhimurium (1988), J. Biol. Chem., 263, 17857-17871.
[Ahmed 1987] Ahmed, S.A.; Hyde, C.C.; Thomas, G.; Miles, E.W. Microcrystals of tryptophan synthase alpha2beta2 complex from Salmonella typhimurium are catalytically active (1987), Biochemistry, 26, 5492-5498.
[Peracchi 1995] Peracchi, A.; Mozzarelli, A.; Rosi, G.L. Monovalent cations affect dynamic and functional properties of the tryptophan synthase alpha2beta2 complex (1995), Biochemistry, 34, 9459-9465.
[Yang 1992] Yang, X.J.; Ruvinov, S.B.; Miles, E.W. Overexpression and purification of separate tryptophan synthase alpha and beta subunits from Salmonella typhimurium (1992), Protein Expr. Purif., 3, 347-354.
[Nibeilliu 2004] Nibeilliu, M.E.; Malthouse, J.P. The stereospecificity and catalytic efficiency of the tryptophan synthase catalysed exchange of the alpha-protons of amino acids (2004), Biochem. J., 381, 847-852.
[Sachpatzidis 1999] Sachpatzidis, A.; Dealwis, C.; Lubetsky, J.B.; Liang, P.H.; Anderson, K.S.; Lolis, E. Crystallographic studies of phosphonate-based alpha-reaction transition-state analogues complexed to tryptophan synthase (1999), Biochemistry, 38, 12665-12674.
[Weyand 1999] Weyand, M.; Schlichting, I. Crystal structure of wild-type tryptophan synthase complexed with the natural substrate indole-3-glycerol phosphate (1999), Biochemistry, 38, 16469-16480.
[Bahar 1999] Bahar, I.; Jernigan, R.L. Cooperative fluctuations and subunit communication in tryptophan synthase (1999), Biochemistry, 38, 3478-3490.
[Woehl 1999a] Woehl, E.; Dunn, M.F. Mechanisms of monovalent cation action in enzyme catalysis: the first stage of the tryptophan synthase beta-reaction (1999), Biochemistry, 38, 7118-7130.
[Woehl 1999b] Woehl, E.; Dunn, M.F. Mechanisms of monovalent cation action in enzyme catalysis: the tryptophan synthase alpha-, beta-, and alphabeta-reactions (1999), Biochemistry, 38, 7131-7141.
[Fan 1999] Fan, Y.X.; McPhie, P.; Miles, E.W. Guanidine hydrochloride exerts dual effects on the tryptophan synthase alpha2beta2 complex as a cation Activator and as a modulator of the active site conformation (1999), Biochemistry, 38, 7881-7890.
[Fan 2000a] Fan, Y.X.; McPhie, P.; Miles, E.W. Regulation of tryptophan synthase by temperature, monovalent cations, and an allosteric ligand. Evidence from Arrhenius plots, absorption spectra, and primary kinetic isotope effects (2000), Biochemistry, 39, 4692-4703.
[Weber-Ban 2001] Weber-Ban, E.; Hur, O.; Bagwell, C.; Banik, U.; Yang, L.H.; Miles, E.W.; Dunn, M.F. Investigation of allosteric linkages in the regulation of tryptophan synthase: the roles of salt bridges and monovalent cations probed by site-directed mutation, optical spectroscopy, and kinetics (2001), Biochemistry, 40, 3497-3511.
[Ferrari 2001] Ferrari, D.; Yang, L.H.; Miles, E.W.; Dunn, M.F. BetaD305A mutant of tryptophan synthase shows strongly perturbed allosteric regulation and substrate specificity (2001), Biochemistry, 40, 7421-7432.
[Hur 2002] Hur, O.; Niks, D.; Casino, P.; Dunn, M.F. Proton transfers in the beta-reaction catalyzed by tryptophan synthase (2002), Biochemistry, 41, 9991-10001.
[Ferrari 2003] Ferrari, D.; Niks, D.; Yang, L.H.; Miles, E.W.; Dunn, M.F. Allosteric communication in the tryptophan synthase bienzyme complex: roles of the beta-subunit aspartate 305-arginine 141 salt bridge (2003), Biochemistry, 42, 7807-7818.
[Marabotti 2000] Marabotti, A.; Cozzini, P.; Mozzarelli, A. Novel allosteric effectors of the tryptophan synthase alpha(2)beta(2) complex identified by computer-assisted molecular modeling (2000), Biochim. Biophys. Acta, 1476, 287-299.
[Raboni 2003] Raboni, S.; Pioselli, B.; Bettati, S.; Mozzarelli, A. The molecular pathway for the allosteric regulation of tryptophan synthase (2003), Biochim. Biophys. Acta, 1647, 157-160.
[Rondard 2000] Rondard, P.; Bedouelle, H. Mutational scanning of a hairpin loop in the tryptophan synthase beta-subunit implicated in allostery and substrate channeling (2000), Biol. Chem., 381, 1185-1193.
[Miles 2001] Miles, E.W. Tryptophan synthase: a multienzyme complex with an intramolecular tunnel (2001), Chem. Rec., 1, 140-151.
[Ro 1999a] Ro, H.S.; Wilson Miles, E. Catalytic mechanism of the tryptophan synthase alpha(2)beta(2) complex. Effects of pH, isotopic substitution, and allosteric ligands (1999), J. Biol. Chem., 274, 31189-31194.
[Ro 1999b] Ro, H.S.; Miles, E.W. Structure and function of the tryptophan synthase alpha(2)beta(2) complex. Roles of beta subunit histidine 86 (1999), J. Biol. Chem., 274, 36439-36445.
[Fan 2000b] Fan, Y.X.; McPhie, P.; Miles, E.W. Thermal repair of tryptophan synthase mutations in a regulatory intersubunit salt bridge. Evidence from Arrhenius plots, absorption spectra, and primary kinetic isotope effects (2000), J. Biol. Chem., 275, 20302-20307.
[Weyand 2000] Weyand, M.; Schlichting, I. Structural basis for the impaired channeling and allosteric inter-subunit communication in the beta A169L/beta C170W mutant of tryptophan synthase (2000), J. Biol. Chem., 275, 41058-41063.
[Mozzarelli 2000] Mozzarelli, A.; Peracchi, A.; Rovegno, B.; Dale, G.; Rossi, G.L.; Dunn, M.F. Effect of pH and monovalent cations on the formation of quinonoid intermediates of the tryptophan synthase alpha2beta2 complex in solution and in the crystal (2000), J. Biol. Chem., 275, 6956-6962.
[Marabotti 2001] Marabotti, A.; De Biase, D.; Tramonti, A.; Bettati, S.; Mozzarelli, A. Allosteric communication of tryptophan synthase. Functional and regulatory properties of the beta S178P mutant (2001), J. Biol. Chem., 276, 17747-17753.
[Weyand 2002] Weyand, M.; Schlichting, I.; Marabotti, A.; Mozzarelli, A. Crystal structures of a new class of allosteric effectors complexed to tryptophan synthase (2002), J. Biol. Chem., 277, 10647-10652.
[Schiaretti 2004] Schiaretti, F.; Bettati, S.; Viappiani, C.; Mozzarelli, A. pH dependence of tryptophan synthase catalytic mechanism. I. The first stage, the beta-elimination reaction (2004), J. Biol. Chem., 279, 29572-29582.
[Kulik 2002] Kulik, V.; Weyand, M.; Seidel, R.; Niks, D.; Arac, D.; Dunn, M.F.; Schlichting, I. On the role of alphaThr183 in the allosteric regulation and catalytic mechanism of tryptophan synthase (2002), J. Mol. Biol., 324, 677-690.
[Phillips 2005] Phillips, R.S.; Miles, E.W.; Holtermann, G.; Goody, R.S. Hydrostatic pressure affects the conformational equilibrium of Salmonella typhimurium tryptophan synthase (2005), Biochemistry, 44, 7921-7928.
[Pioselli 2005] Pioselli, B.; Bettati, S.; Mozzarelli, A. Confinement and crowding effects on tryptophan synthase alpha2beta2 complex (2005), FEBS Lett., 579, 2197-2202.
[Kulik 2005] Kulik, V.; Hartmann, E.; Weyand, M.; Frey, M.; Gierl, A.; Niks, D.; Dunn, M.F.; Schlichting, I. On the structural basis of the catalytic mechanism and the regulation of the alpha subunit of tryptophan synthase from Salmonella typhimurium and BX1 from maize, two evolutionarily related enzymes (2005), J. Mol. Biol., 352, 608-620.
[Phillips 2008a] Phillips, R.S.; McPhie, P.; Miles, E.W.; Marchal, S.; Lange, R. Quantitative effects of allosteric ligands and mutations on conformational equilibria in Salmonella typhimurium tryptophan synthase (2008), Arch. Biochem. Biophys., 470, 8-19.
[Raboni 2007] Raboni, S.; Mozzarelli, A.; Cook, P.F. Control of ionizable residues in the catalytic mechanism of tryptophan synthase from Salmonella typhimurium (2007), Biochemistry, 46, 13223-13234.
[Ngo 2007a] Ngo, H.; Harris, R.; Kimmich, N.; Casino, P.; Niks, D.; Blumenstein, L.; Barends, T.R.; Kulik, V.; Weyand, M.; Schlichting, I.; Dunn, M.F. Synthesis and characterization of allosteric probes of substrate channeling in the tryptophan synthase bienzyme complex (2007), Biochemistry, 46, 7713-7727.
[Ngo 2007b] Ngo, H.; Kimmich, N.; Harris, R.; Niks, D.; Blumenstein, L.; Kulik, V.; Barends, T.R.; Schlichting, I.; Dunn, M.F. Allosteric regulation of substrate channeling in tryptophan synthase: modulation of the L-serine reaction in stage I of the beta-reaction by alpha-site ligands (2007), Biochemistry, 46, 7740-7753.
[Spyrakis 2006] Spyrakis, F.; Raboni, S.; Cozzini, P.; Bettati, S.; Mozzarelli, A. Allosteric communication between alpha and beta subunits of tryptophan synthase: Modelling the open-closed transition of the alpha subunit (2006), Biochim. Biophys. Acta, 1764, 1102-1109.
[Yang 2007] Yang, X.; Vadrevu, R.; Wu, Y.; Matthews, C.R. Long-range side-chain-main-chain interactions play crucial roles in stabilizing the (betaalpha)8 barrel motif of the alpha subunit of tryptophan synthase (2007), Protein Sci., 16, 1398-1409.
[Phillips 2008b] Phillips, R.S.; Miles, E.W.; McPhie, P.; Marchal, S.; Georges, C.; Dupont, Y.; Lange, R. Pressure and temperature jump relaxation kinetics of the conformational change in Salmonella typhimurium tryptophan synthase L-serine complex: large activation compressibility and heat capacity changes demonstrate the contribution of solvation (2008), J. Am. Chem. Soc., 130, 13580-13588.
[Phillips 2010] Phillips, R.S.; Miles, E.W.; McPhie, P.; Marchal, S.; Lange, R.; Holtermann, G.; Goody, R.S. Effects of hydrostatic pressure on the conformational equilibrium of tryptophan synthase from Salmonella typhimurium (2010), Ann. N. Y. Acad. Sci., 1189, 95-103.
[Dierkers 2009] Dierkers, A.T.; Niks, D.; Schlichting, I.; Dunn, M.F. Tryptophan synthase: structure and function of the monovalent cation site (2009), Biochemistry, 48, 10997-11010.
[Mozzarelli 1989] Mozzarelli, A.; Peracchi, A.; Rossi, G.; Ahmed, S.; Miles, E. Microspectrophotometric studies on single crystals of the tryptophan synthase alpha 2 beta 2 complex demonstrate formation of enzyme-substrate intermediates (1989), J. Biol. Chem., 264, 15774-15780.
[Fatmi 2010] Fatmi, M.Q.; Chang, C.A. The role of oligomerization and cooperative regulation in protein function: the case of tryptophan synthase (2010), PLoS Comput. Biol., 6, e1000994.
[Mueller 2013] Mueller, L.J.; Dunn, M.F. NMR crystallography of enzyme active sites: probing chemically detailed, three-dimensional structure in tryptophan synthase (2013), Acc. Chem. Res., 46, 2008-2017.
[Phillips 2012] Phillips, R.S.; Wang, A.K.; Marchal, S.; Lange, R. Effects of pressure and osmolytes on the allosteric equilibria of Salmonella typhimurium tryptophan synthase (2012), Biochemistry, 51, 9354-9363.
[Niks 2013] Niks, D.; Hilario, E.; Dierkers, A.; Ngo, H.; Borchardt, D.; Neubauer, T.J.; Fan, L.; Mueller, L.J.; Dunn, M.F. Allostery and substrate channeling in the tryptophan synthase bienzyme complex: evidence for two subunit conformations and four quaternary states (2013), Biochemistry, 52, 6396-6411.
[Miles 2013] Miles, E.W. The tryptophan synthase alpha2beta2 complex: a model for substrate channeling, allosteric communication, and pyridoxal phosphate catalysis (2013), J. Biol. Chem., 288, 10084-10091.
[Axe 2013] Axe, J.M.; Boehr, D.D. Long-range interactions in the ? subunit of tryptophan synthase help to coordinate ligand binding, catalysis, and substrate channeling (2013), J. Mol. Biol., 425, 1527-1545.
[Evran 2012] Evran, S.; Telefoncu, A.; Sterner, R. Directed evolution of (??)(8)-barrel enzymes: establishing phosphoribosylanthranilate isomerisation activity on the scaffold of the tryptophan synthase ?-subunit. (2012), Protein Eng., 25, 285-293.
[Hilario 2016] Hilario, E.; Caulkins, B.; Huang, Y.; You, W.; Chang, C.; Mueller, L.; Dunn, M.; Fan, L. Visualizing the tunnel in tryptophan synthase with crystallography Insights into a selective filter for accommodating indole and rejecting water (2016), Biochim. Biophys. Acta, 1864, 268-279 .
[Francis 2017] Francis, D.; Winn, M.; Latham, J.; Greaney, M.; Micklefield, J. An engineered tryptophan synthase opens new enzymatic pathways to beta-methyltryptophan and derivatives (2017), ChemBioChem, 18, 382-386 .
[Caulkins 2016] Caulkins, B.; Young, R.; Kudla, R.; Yang, C.; Bittbauer, T.; Bastin, B.; Hilario, E.; Fan, L.; Marsella, M.; Dunn, M.; Mueller, L. NMR crystallography of a carbanionic intermediate in tryptophan synthase chemical structure, tautomerization, and reaction specificity (2016), J. Am. Chem. Soc., 138, 15214-15226 .
[Loutchko 2016] Loutchko, D.; Gonze, D.; Mikhailov, A. Single-molecule stochastic analysis of channeling enzyme tryptophan synthase (2016), J. Phys. Chem. B, 120, 2179-2186 .
[Huang 2016] Huang, Y.; You, W.; Caulkins, B.; Dunn, M.; Mueller, L.; Chang, C. Protonation states and catalysis Molecular dynamics studies of intermediates in tryptophan synthase (2016), Protein Sci., 25, 166-183 .